iZ_1308: Glyoxylate Metabolism
Organism: Escherichia coli O157:H7 str. EDL933
4 reactions and 4 genes.

reaction | equation | compartment | EC | gene rule | PMID
Glycerate kinase | ATP + (R)-Glycerate -> 3-Phospho-D-glycerate + ADP + H+ | cytosol | 2.7.1.31 | ybbZ [Z0669] | -
Glycolate dehydrogenase (NAD) | Glyoxylate + H+ + Nicotinamide adenine dinucleotide - reduced -> Glycolate + Nicotinamide adenine dinucleotide | cytosol | 1.1.1.79, 1.1.1.26, 1.1.1.29 | yiaE [Z4978] or ycdW [Z1666] | -
Glycolate dehydrogenase (NADP) | Glyoxylate + H+ + Nicotinamide adenine dinucleotide phosphate - reduced -> Glycolate + Nicotinamide adenine dinucleotide phosphate | cytosol | 1.1.1.79 | ycdW [Z1666] or yiaE [Z4978] | -
Glyoxalate carboligase | 2 Glyoxylate + H+ -> 2-Hydroxy-3-oxopropanoate + CO2 | cytosol | 4.1.1.47 | gcl [Z0661] | -

Genes: ybbZ, yiaE, ycdW, gcl